# new_4005137_4005322_c regulon

Organism: Bacillus subtilis subsp. subtilis str. 168
Source: Abasy Atlas

Repressed targets (1):
- yxjB (BSU39010), 23S rRNA (guanine-N(1)-)-methyltransferase YxjB: weak evidence
